SynGO synapse annotation of atg-9
GO-CAM causal activity model. Organism: Caenorhabditis elegans.
Rationale: ATG-9 mutants exhibit a defect in autophagosome biogenesis in axons during development (Fig. 5) that is required to regulate presynapse (Fig.1-3) and active zone (Fig. 4) assembly.. Experimental description: All worms were cultivated at 20°C on NGM plates seeded with OP50 E. coli. As a wild type reference strain, we utilized N2 Bristol worms.
Gene products: atg-9

Annotated activities:
1. activity of atg-9 [PMID 27396362]
   part of: regulation of presynapse assembly [PMID 27396362]